Left side:
- 9alpha-copalyl diphosphate [5α,9β,10α-labda-8(20),13-dien-15-yl diphosphate(3−)]: CHEBI:58622; formula C20H33O7P2, charge -3; SMILES C=C1CC[C@H]2C(C)(C)CCC[C@]2(C)[C@@H]1CC/C(C)=C/COP(=O)([O-])OP(=O)([O-])[O-]
- H2O [water]: CHEBI:15377; formula H2O, charge 0; SMILES O
Right side:
- syn-copalol: CHEBI:76952; formula C20H34O, charge 0; SMILES C=C1CC[C@H]2C(C)(C)CCC[C@]2(C)[C@@H]1CC/C(C)=C/CO
- diphosphate [diphosphate(3−)]: CHEBI:33019; formula HO7P2, charge -3; SMILES O=P([O-])([O-])OP(=O)([O-])O
Reaction SMILES (left to right): [H][C@@]12CCC(=C)[C@@H](CC/C(C)=C/COP(=O)([O-])OP(=O)([O-])[O-])[C@@]1(C)CCCC2(C)C.[H]O[H]>>[H][C@@]12CCC(=C)[C@@]([H])(CC/C(C)=C/CO)[C@@]1(C)CCCC2(C)C.O=P([O-])([O-])OP(=O)([O-])O
Status: approved, chemically balanced.

Enzymes curated in Swiss-Prot (1 proteins, 1 organisms):
- Mycobacterium tuberculosis (strain ATCC 25618 / H37Rv): Rv3378c, Tuberculosinyl adenosine transferase (P9WJ61; experimental; PMID:21290071)

Literature: PMID:21290071

These participants make up RHEA:40023: 9alpha-copalyl diphosphate + H2O = syn-copalol + diphosphate
Cross-references: MetaCyc RXN-12999
